1-hexadecanoyl-2-(5Z,8Z,11Z,14Z-eicosatetraenoyl)-sn-glycero-3-phosphoethanolamine + H2O = 1-hexadecanoyl-sn-glycero-3-phosphoethanolamine + (5Z,8Z,11Z,14Z)-eicosatetraenoate + H(+)
Rhea reaction RHEA:40431

Left side:
- 1-hexadecanoyl-2-(5Z,8Z,11Z,14Z-eicosatetraenoyl)-sn-glycero-3-phosphoethanolamine [1-hexadecanoyl-2-(5Z,8Z,11Z,14Z-icosatetraenoyl)-sn-glycero-3-phosphoethanolamine zwitterion]: CHEBI:73009; formula C41H74NO8P, charge 0; SMILES CCCCC/C=C\C/C=C\C/C=C\C/C=C\CCCC(=O)O[C@H](COC(=O)CCCCCCCCCCCCCCC)COP(=O)([O-])OCC[NH3+]
- H2O [water]: CHEBI:15377; formula H2O, charge 0; SMILES O
Right side:
- 1-hexadecanoyl-sn-glycero-3-phosphoethanolamine [1-hexadecanoyl-sn-glycero-3-phosphoethanolamine zwitterion]: CHEBI:73004; formula C21H44NO7P, charge 0; SMILES CCCCCCCCCCCCCCCC(=O)OC[C@@H](O)COP(=O)([O-])OCC[NH3+]
- (5Z,8Z,11Z,14Z)-eicosatetraenoate [arachidonate]: CHEBI:32395; formula C20H31O2, charge -1; SMILES CCCCC/C=C\C/C=C\C/C=C\C/C=C\CCCC(=O)[O-]
- H(+) [hydron]: CHEBI:15378; formula H, charge 1; SMILES [H+]
Reaction SMILES (left to right): CCCCC/C=C\C/C=C\C/C=C\C/C=C\CCCC(=O)O[C@H](COC(=O)CCCCCCCCCCCCCCC)COP(=O)([O-])OCC[NH3+].[H]O[H]>>CCCCCCCCCCCCCCCC(=O)OC[C@@H](O)COP(=O)([O-])OCC[NH3+].CCCCC/C=C\C/C=C\C/C=C\C/C=C\CCCC(=O)[O-].[H+]
Status: approved, chemically balanced.
Specific form of: 1-acyl-2-(5Z,8Z,11Z,14Z)-eicosatetraenoyl-sn-glycero-3-phosphoethanolamine + H2O = a 1-acyl-sn-glycero-3-phosphoethanolamine + (5Z,8Z,11Z,14Z)-eicosatetraenoate + H(+) (RHEA:40647)

Enzymes curated in Swiss-Prot (39 proteins, 10 organisms):
- Cricetulus griseus (Chinese hamster) (Cricetulus barabensis griseus): PLA2G6, 85/88 kDa calcium-independent phospholipase A2 (A0A3L7I2I8; physiological direction left-to-right; experimental; PMID:9079687)
- Homo sapiens (Human): PLA2G6, 85/88 kDa calcium-independent phospholipase A2 (O60733; physiological direction left-to-right; by similarity); PLA2G4B, Cytosolic phospholipase A2 beta (P0C869; physiological direction left-to-right; experimental; PMID:16617059); PLA2G2A, Phospholipase A2, membrane associated (P14555; physiological direction left-to-right; experimental; PMID:10358193, PMID:10681567); PLA2G5, Phospholipase A2 group V (P39877; physiological direction left-to-right; experimental; PMID:8300559); PLAAT3, Phospholipase A and acyltransferase 3 (P53816; physiological direction left-to-right; experimental; PMID:19615464); PLA2G4F, Cytosolic phospholipase A2 zeta (Q68DD2; physiological direction left-to-right; by similarity); PLA2G4D, Cytosolic phospholipase A2 delta (Q86XP0; physiological direction left-to-right; by similarity); PLA2G2F, Group IIF secretory phospholipase A2 (Q9BZM2; physiological direction left-to-right; by similarity); PLAAT1, Phospholipase A and acyltransferase 1 (Q9HDD0; physiological direction left-to-right; experimental; PMID:21880860); PNPLA8, Calcium-independent phospholipase A2-gamma (Q9NP80; physiological direction left-to-right; experimental; PMID:18171998); PLAAT2, Phospholipase A and acyltransferase 2 (Q9NWW9; physiological direction left-to-right; experimental; PMID:19615464); PLA2G3, Group 3 secretory phospholipase A2 (Q9NZ20; physiological direction left-to-right; experimental; PMID:12522102); PLA2G2E, Group IIE secretory phospholipase A2 (Q9NZK7; physiological direction left-to-right; experimental; PMID:10681567, PMID:11922621)
- Mus musculus (Mouse): Pla2g2a, Phospholipase A2, membrane associated (P31482; physiological direction left-to-right; by similarity); Pla2g5, Phospholipase A2 group V (P97391; physiological direction left-to-right; by similarity); Pla2g6, 85/88 kDa calcium-independent phospholipase A2 (P97819; physiological direction left-to-right; experimental; PMID:17895289); Pla2g4f, Cytosolic phospholipase A2 zeta (Q50L41; physiological direction left-to-right; experimental; PMID:15866882, PMID:17293613); Pla2g4d, Cytosolic phospholipase A2 delta (Q50L43; physiological direction left-to-right; experimental; PMID:15866882); Pla2g3, Group 3 secretory phospholipase A2 (Q8BZT7; physiological direction left-to-right; by similarity); Pnpla8, Calcium-independent phospholipase A2-gamma (Q8K1N1; physiological direction left-to-right; by similarity); Plaat3, Phospholipase A and acyltransferase 3 (Q8R3U1; physiological direction left-to-right; by similarity); Pla2g2e, Group IIE secretory phospholipase A2 (Q9QUL3; physiological direction left-to-right; experimental; PMID:11922621); Pla2g2f, Group IIF secretory phospholipase A2 (Q9QZT4; physiological direction left-to-right; experimental; PMID:11877435); Plaat1, Phospholipase A and acyltransferase 1 (Q9QZU4; physiological direction left-to-right; by similarity)
- Mycobacterium tuberculosis (strain ATCC 25618 / H37Rv): cut6, Carboxylesterase/lipase Culp6 (O53581; physiological direction left-to-right; experimental; PMID:19169353)
- Rattus norvegicus (Rat): Plaat1, Phospholipase A and acyltransferase 1 (D2KX21; physiological direction left-to-right; by similarity); Pnpla8, Calcium-independent phospholipase A2-gamma (D3ZRC4; physiological direction left-to-right; by similarity); Pla2g2a, Phospholipase A2, membrane associated (P14423; physiological direction left-to-right; by similarity); Pla2g5, Phospholipase A2 group V (P51433; physiological direction left-to-right; by similarity); Plaat3, Phospholipase A and acyltransferase 3 (P53817; physiological direction left-to-right; experimental; PMID:19047760); Pla2g6, 85/88 kDa calcium-independent phospholipase A2 (P97570; physiological direction left-to-right; by similarity)
- Bos taurus (Bovine): PLA2G3, Group 3 secretory phospholipase A2 (Q1JPB9; physiological direction left-to-right; by similarity); PLA2G2A, Phospholipase A2, membrane associated (Q56JZ2; physiological direction left-to-right; by similarity)
- Cavia porcellus (Guinea pig): PLA2G2A, Phospholipase A2, membrane associated (P47711; physiological direction left-to-right; by similarity)
- Danio rerio (Zebrafish) (Brachydanio rerio): plaat1, Phospholipase A and acyltransferase 1 (A0A0R4IY06; physiological direction left-to-right; by similarity)
- Oryctolagus cuniculus (Rabbit): PLA2G2A, Phospholipase A2, membrane associated (P14422; physiological direction left-to-right; by similarity); PNPLA8, Calcium-independent phospholipase A2-gamma (Q5XTS1; physiological direction left-to-right; by similarity)
- Pongo abelii (Sumatran orangutan) (Pongo pygmaeus abelii): PLAAT3, Phospholipase A and acyltransferase 3 (Q5R611; physiological direction left-to-right; by similarity)

Literature: PMID:10681567, PMID:16617059, PMID:8300559, PMID:9079687, PMID:12522102, PMID:19169353, PMID:19047760, PMID:15866882, PMID:19615464, PMID:17293613
